Organism: Homo sapiens

Complexes listed under this subunit:
- [this subunit] x4 [PDB; PDB:1xw6, PDB:1gtu, PDB:7beu, PDB:8vou, PDB:1yj6, PDB:2f3m, PDB:1xwk]

Subunit: GSTM1